# KIF15 mutation
KEGG variant 56992v1, Homo sapiens
Type: Loss of function
Gene: KIF15  kinesin family member 15

Variations
  mutations; OmimVar: 617569

Networks
  Cytoskeleton in neurons (nt06541)

Diseases
  Braddock-Carey syndrome (H02663)

References
  Sleiman PMA et al. Loss-of-Function Mutations in KIF15 Underlying a Braddock-Carey Genocopy. Hum Mutat 38:507-510 (2017) PMID:28150392
